Automatic matches of the figure's words to Homo sapiens gene names (unchecked): TFEB, PAX7, SIRT1, ATG5, ULK1, PINK1, AN, MYOG

Caption: Function of autophagy in different stages of myogenic differentiation. (i) During aging, the ability of MuSCs to clear damaged cellular materials (specially mitochondria) through basal autophagy declines, which will result in higher levels of ROS. ROS can inhibit the expression of downstream target genes (related to cell cycle) by activating p16INK4a, so as to cause quiescent MuSCs to lose reversible quiescence by switching to an irreversible pre‐senescence state. (ii) The AMPK/p27Kip1pathway may regulate the balance between autophagy and apoptosis in MuSCs, thus maintaining them in a steady‐state resting state. In senescent MuSCs, the phosphorylation of AMPK and its downstream target P27Kip1 decreased, and the resulting stress of suppressed autophagy makes MuSCs more prone to apoptosis. (iii) Sex steroid hormones controlled by the HPG axis transcriptionally induce the expression of Tfeb in MuSCs. TFEB systemically controls autophagosome clearance in MuSCs and reduces the accumulation of ROS. Accordingly, the HPG‐TFEB‐autophagosome pathway maintains stemness and quiescence of MuSCs. (iv) SIRT1 activates autophagy by mediating ATG7 deacetylation and AMPK phosphorylation. The increased level of autophagy promotes ATP production and mitochondrial activity to meet biological energy demand for MuSCs during this key transition from quiescence to activation. (v) In the process of differentiation, myoblasts first clear the original mitochondria of glycolysis mode through mitophagy, and then regenerate mitochondria of new metabolic mode (oxidative phosphorylation) to meet the increased energy demand of myotubes. PINK1 and ULK1 may be involved in the regulation of mitophagy. (vi) Autophagy regulates mitochondria‐mediated apoptotic signalling during myoblast differentiation, and protects differentiating myoblasts from apoptotic cell death. ROS, reactive oxygen species; AMPK, AMP‐activated protein kinase; HPG, hypothalamic–pituitary‐gonad; TFEB, transcription of the transcription factor EB; SIRT1, Sirtuin1; ATP, adenosine triphosphate; ATG, autophagy related; PINK1, PTEN induced putative kinase 1; ULK1, Unc‐51‐like kinase 1.
Paper: Autophagy in muscle regeneration: potential therapies for myopathies. Wei Chen, et al. J Cachexia Sarcopenia Muscle. 2022 Jun;13(3):1673-1685. PMC9178153, F2
Pathway figure: Autophagy in muscle regeneration: potential therapies for myopathies
